EC 2.1.1.325: juvenile hormone-III synthase (BRENDA) (part 1 of 2)
Reaction: S-adenosyl-L-methionine + (2E,6E)-farnesoate = S-adenosyl-L-homocysteine + methyl (2E,6E)-farnesoate
Class: Transferases > Transferring one-carbon groups > Methyltransferases
Synonyms: FA-o-methyl transferase, FAMeT, FAMeT 1, FAMeT 2, FAOMeT, farnesoic acid methyltransferase, farnesoic acid O-methyl transferase, farnesoic acid O-methyltransferase, fmtD, JH acid methyltransferase, JHAMT, juvenile hormone acid methyl transferase, juvenile hormone acid methyltransferase, juvenile hormone acid O-methyltransferase, MT3
MetaCyc pathways: juvenile hormone III biosynthesis I; juvenile hormone III biosynthesis II

Xie, X.; Tao, T.; Liu, M.; Zhou, Y.; Liu, Z.; Zhu, D. The potential role of juvenile hormone acid methyltransferase in methyl farnesoate (MF) biosynthesis in the swimming crab, Portunus trituberculatus (2016), Anim. Reprod. Sci., 168, 40-49.
Organisms: Portunus trituberculatus
Natural substrates and products: S-adenosyl-L-methionine + juvenile hormone III acid -> S-adenosyl-L-homocysteine + juvenile hormone III
Cofactors: S-adenosyl-L-methionine
Expression: up-regulated (enzyme expression significantly increases in the late-vitellogenic stage and mature stage of ovarian development)
Source tissue: mandibular organ
Cloning: expressed in Escherichia coli
Names used: JHAMT; juvenile hormone acid methyltransferase

Vieira, C.U.; Bonetti, A.M.; Simoes, Z.L.; Maranhao, A.Q.; Costa, C.S.; Costa, M.C.; Siquieroli, A.C.; Nunes, F.M. Farnesoic acid O-methyl transferase (FAMeT) isoforms: conserved traits and gene expression patterns related to caste differentiation in the stingless bee, Melipona scutellaris (2008), Arch. Insect Biochem. Physiol., 67, 97-106.
Organisms: Melipona scutellaris
Protein: famet (A4H319), famet (A4H320) (famet (A4H319): isoform FAMeT 1; famet (A4H320): isoform FAMeT 2)
Natural substrates and products: S-adenosyl-L-methionine + (2E,6E)-farnesoate -> S-adenosyl-L-homocysteine + methyl (2E,6E)-farnesoate
Source tissue: larva; pupa
Names used: FAMeT 1 (isoform); FAMeT 2 (isoform); farnesoic acid O-methyl transferase

Vannini, L.; Ciolfi, S.; Dallai, R.; Frati, F.; Hoffmann, K.H.; Meyering-Vos, M. Putative-farnesoic acid O-methyltransferase (FAMeT) in medfly reproduction (2016), Arch. Insect Biochem. Physiol., 75, 92-106.
Organisms: Ceratitis capitata
Protein: B2Z3X2
Natural substrates and products: S-adenosyl-L-methionine + (2E,6E)-farnesoate -> S-adenosyl-L-homocysteine + methyl (2E,6E)-farnesoate
Function: physiological function (the enzyme has a measurable role on the fertility)
Names used: FAMeT; farnesoic acid O-methyltransferase

Xie, X.; Zhu, D.; Li, Y.; Qiu, X.; Cui, X.; Tang, J. Hemolymph levels of methyl farnesoate during ovarian development of the swimming crab Portunus trituberculatus, and its relation to transcript levels of hmg-coa reductase and farnesoic acid O-methyltransferase (2015), Biol. Bull., 228, 118-124.
Organisms: Portunus trituberculatus
Protein: M4QEH0
Expression: up-regulated (in ovarian development, the mRNA level of the enzyme remains low in stage I and II, then increases considerably to a maximum in stage III, and declines slightly in stage IV)
Names used: FAMeT; farnesoic acid O-methyltransferase

Duan, Y.; Liu, P.; Li, J.; Wang, Y.; Li, J.; Chen, P. A farnesoic acid O-methyltransferase (FAMeT) from Exopalaemon carinicauda is responsive to Vibrio anguillarum and WSSV challenge (2014), Cell Stress Chaperones, 19, 367-377.
Organisms: Palaemon carinicauda
Protein: FAMeT (U5WIJ6)
Natural substrates and products: S-adenosyl-L-methionine + (2E,6E)-farnesoate -> S-adenosyl-L-homocysteine + methyl (2E,6E)-farnesoate
Expression: up-regulated (mRNA expression is upregulated 6 h after Vibrio anguillarum challenge treatment in hemocytes and 12 h after Vibrio anguillarum challenge treatment in hepatopancreas)
Source tissue: hemocyte; hepatopancreas (strong expression); ovary (strong expression)
Subunits: x * 31570, calculated from amino acid sequence
Molecular weight: 31570 Da
pI: 4.7 (calculated from amino acid sequence)
Names used: FAMeT; farnesoic acid O-methyltransferase

Li, S.; Friesen, J.A.; Holford ,K.C.; Borst, D.W. Methyl farnesoate synthesis in the lobster mandibular organ: the roles of HMG-CoA reductase and farnesoic acid O-methyltransferase (2010), Comp. Biochem. Physiol. A, 155, 49-55.
Organisms: Homarus americanus
Natural substrates and products: S-adenosyl-L-methionine + (2E,6E)-farnesoate -> S-adenosyl-L-homocysteine + methyl (2E,6E)-farnesoate; S-adenosyl-L-methionine + juvenile hormone III acid -> S-adenosyl-L-homocysteine + juvenile hormone III
Expression: down-regulated (treatment with mandibular organ-inhibiting hormone leads to a significant decline in enzyme activity and mRNA levels after 5h); up-regulated (enzyme activity is increases about 18fold 14 days after eyestalk ablation)
Source tissue: hemolymph; mandibular organ
Names used: FAOMeT; farnesoic acid O-methyltransferase

Huang, J.; Tian, L.; Peng, C.; Abdou, M.; Wen, D.; Wang, Y.; Li, S.; Wang, J. DPP-mediated TGFbeta signaling regulates juvenile hormone biosynthesis by activating the expression of juvenile hormone acid methyltransferase (2011), Development, 138, 2283-2291.
Organisms: Drosophila melanogaster
Protein: jhamt (Q9VJK8)
Natural substrates and products: S-adenosyl-L-methionine + juvenile hormone III acid -> S-adenosyl-L-homocysteine + juvenile hormone III
Expression: up-regulated (the genes Tkv and Mad upregulate transcription and activity of the enzyme)
Source tissue: hemolymph; larva; ring gland
Names used: JH acid methyltransferase; JHAMT; juvenile hormone acid methyltransferase

Zhang, S.; Wang, Y.; Zhou, J.; Li, J.; Zong, S.-X.; Luo, Y.-Q.; Wenig, Q. cDNA cloning and expression analysis of the juvenile hormone acid methyltransferase from seabuckthorn carpenterworm, Holcocerus hippophaecolus (Lepidoptera: Cossidae) (2016), Entomol. Res., 46, 23-30.
Organisms: Eogystia hippophaecolus
Protein: seabuckthorn carpenterworm
Natural substrates and products: S-adenosyl-L-methionine + juvenile hormone III acid -> S-adenosyl-L-homocysteine + juvenile hormone III
Function: physiological function (the enzyme is actively involved within larval development, metamorphosis and adult reproduction of Holcocerus hippophaecolus)
Expression: down-regulated (the enzyme's mRNA level gradually declines during larval development, and the lowest amount of expression is observed in the pupal stage, while it increases to a higher level during adult stages)
Source tissue: corpora allata (highest expression); larva; marginal expression levels in prothoracic gland, midgut, epidermis, fat body, Malpighian tubules, and subesophageal ganglion; ovary; testis
Names used: JHAMT; juvenile hormone acid methyltransferase

Silva Gunawardene, Y. I. N.; Tobe, S. S.; Bendena, W. G; Chow, B. K. C.; Yagi, K. J.; Chan, S.-M. Function and cellular localization of farnesoic acid O-methyltransferase (FAMeT) in the shrimp, Metapenaeus ensis (2002), Eur. J. Biochem., 269, 3587-3595.
Organisms: Metapenaeus ensis
Protein: Q9BJJ7
Natural substrates and products: S-adenosyl-L-methionine + (2E,6E)-farnesoate -> S-adenosyl-L-homocysteine + methyl (2E,6E)-farnesoate; S-adenosyl-L-methionine + juvenile hormone III acid -> S-adenosyl-L-homocysteine + juvenile hormone III
Function: physiological function (the enzyme is involved in physiological processes in addition to gametogenesis, oocyte maturation and development and metamorphosis. The enzyme modulates the reproduction and growth of crustaceans by interacting with the eyestalk neuropeptides as a consequence of its presence in the neurosecretory cells of the X-organ-sinus gland)
Source tissue: eyestalk; ventral nerve cord (highest expression); X-organ-sinus-gland-complex
Subunits: x * 35000, SDS-PAGE
Molecular weight: 35000 Da (x * 35000, SDS-PAGE)
Cloning: expressed in Escherichia coli BL21(DE3) cells
Purification: Ni-NTA agarose column chromatography
Names used: FAMeT; farnesoic acid O-methyltransferase

Minakuchi, C.; Namiki, T.; Yoshiyama, M.; Shinoda, T. RNAi-mediated knockdown of juvenile hormone acid O-methyltransferase gene causes precocious metamorphosis in the red flour beetle Tribolium castaneum (2008), FEBS J., 275, 2919-2931.
Organisms: Tribolium castaneum
Protein: TcJHAMT (B2DCQ0) (red flour beetle)
Natural substrates and products: S-adenosyl-L-methionine + (2E,6E)-farnesoate -> S-adenosyl-L-homocysteine + methyl (2E,6E)-farnesoate; S-adenosyl-L-methionine + juvenile hormone III acid -> S-adenosyl-L-homocysteine + juvenile hormone III
Function: physiological function (the enzyme is essential for juvenile hormone biosynthesis and for the maintenance of larval status)
Expression: up-regulated (the enzyme is undetectable in the pupal stage and during subsequent adult development, but increases again in adults by day 7)
Source tissue: corpora allata; larva
Names used: JHAMT; juvenile hormone acid O-methyltransferase; MT3

Van Ekert, E.; Shatters, R.G.; Rouge, P.; Powell, C.A.; Smagghe, G.; Borovsky, D. Cloning and expressing a highly functional and substrate specific farnesoic acid O-methyltransferase from the Asian citrus psyllid (Diaphorina citri Kuwayama) (2015), FEBS Open Bio, 5, 264-275.
Organisms: Diaphorina citri
Protein: A0A075W3Z0
Natural substrates and products: S-adenosyl-L-methionine + (2E,6E)-farnesoate -> S-adenosyl-L-homocysteine + methyl (2E,6E)-farnesoate (preferred substrate)
Substrates and products: S-adenosyl-L-methionine + (2E,6Z)-10cis-juvenile hormone I acid -> S-adenosyl-L-homocysteine + juvenile hormone I; S-adenosyl-L-methionine + (2Z,6E)-10cis-juvenile hormone I acid -> S-adenosyl-L-homocysteine + juvenile hormone I; S-adenosyl-L-methionine + homofarnesoate -> S-adenosyl-L-homocysteine + methylhomofarnesoate; S-adenosyl-L-methionine + juvenile hormone III acid -> S-adenosyl-L-homocysteine + juvenile hormone III
Metals and ions: does not require Ca2+, Mg2+ or Zn2+
Inhibitors (-): Zn2+ (complete inhibition at 1 mM)
KM: 0.00002 mM for homofarnesoate (at pH 7.9 and 25°C); 0.00046 mM for (2E,6E)-farnesoate (at pH 7.9 and 25°C); 0.00253 mM for juvenile hormone III acid (at pH 7.9 and 25°C); 0.00458 mM for (2E,6Z)-10cis-juvenile hormone I acid (at pH 7.9 and 25°C); 0.00565 mM for (2Z,6E)-10cis-juvenile hormone I acid (at pH 7.9 and 25°C)
kcat: 0.000003 s-1 for (2E,6Z)-10cis-juvenile hormone I acid (at pH 7.9 and 25°C); 0.000008 s-1 for (2Z,6E)-10cis-juvenile hormone I acid (at pH 7.9 and 25°C); 0.000013 s-1 for juvenile hormone III acid (at pH 7.9 and 25°C); 0.00022 s-1 for homofarnesoate (at pH 7.9 and 25°C); 0.00075 s-1 for (2E,6E)-farnesoate (at pH 7.9 and 25°C)
kcat/KM: 0.00066 mM-1 s-1 for (2E,6Z)-10cis-juvenile hormone I acid (at pH 7.9 and 25°C); 0.00514 mM-1 s-1 for juvenile hormone III acid (at pH 7.9 and 25°C); 0.1434 mM-1 s-1 for (2Z,6E)-10cis-juvenile hormone I acid (at pH 7.9 and 25°C); 1.645 mM-1 s-1 for (2E,6E)-farnesoate (at pH 7.9 and 25°C); 10.85 mM-1 s-1 for homofarnesoate (at pH 7.9 and 25°C)
Source tissue: corpora allata; male accessory gland; ovary
Subunits: x * 31000, SDS-PAGE
Molecular weight: 31000 Da (x * 31000, SDS-PAGE)
Cloning: expressed in Escherichia coli One Shot BL21 (DE3) cells
Purification: Ni-NTA column chromatography
Names used: FA-o-methyl transferase; farnesoic acid O-methyltransferase; fmtD

Kuballa, A.V.; Guyatt, K.; Dixon, B.; Thaggard, H.; Ashton, A.R.; Paterson, B.; Merritt, D.J.; Elizur, A. Isolation and expression analysis of multiple isoforms of putative farnesoic acid O-methyltransferase in several crustacean species (2007), Gen. Comp. Endocrinol., 150, 48-58.
Organisms: Cherax quadricarinatus, Penaeus merguiensis, Penaeus monodon, Portunus pelagicus, Scylla serrata, Thenus orientalis
Protein: Q07DN3, Q07DN4 (Q07DN3: long isoform; Q07DN4: short isoform) [Cherax quadricarinatus]; Q07DN5 [Penaeus merguiensis]; Q07DN7 [Penaeus monodon]; Q07BW4, Q07BW5, Q07BW6 (Q07BW4: long isoform; Q07BW5: intermediate isoform; Q07BW6: short isoform) [Portunus pelagicus]; Q07DN9, Q07DP0, Q07DP1 (Q07DN9: long isoform; Q07DP0: intermediate isoform; Q07DP1: intermediate isoform) [Scylla serrata]; Q07DN1, Q07DN2 (Q07DN1: long isoform; Q07DN2: short isoform) [Thenus orientalis]
Natural substrates and products: S-adenosyl-L-methionine + (2E,6E)-farnesoate -> S-adenosyl-L-homocysteine + methyl (2E,6E)-farnesoate [Cherax quadricarinatus, Portunus pelagicus, Scylla serrata, Penaeus monodon, Penaeus merguiensis, Thenus orientalis]
Source tissue: eyestalk [Cherax quadricarinatus, Portunus pelagicus, Scylla serrata, Penaeus monodon, Penaeus merguiensis, Thenus orientalis]
Names used: FAMeT [Cherax quadricarinatus, Portunus pelagicus, Scylla serrata, Penaeus monodon, Penaeus merguiensis, Thenus orientalis]; farnesoic acid O-methyltransferase [Cherax quadricarinatus, Portunus pelagicus, Scylla serrata, Penaeus monodon, Penaeus merguiensis, Thenus orientalis]

Silva Gunawardene, Y.I.; Chow, B.K.; He, J.G.; Chan, S.M. The shrimp FAMeT cDNA is encoded for a putative enzyme involved in the methylfarnesoate (MF) biosynthetic pathway and is temporally expressed in the eyestalk of different sexes (2001), Insect Biochem. Mol. Biol., 31, 1115-1124.
Organisms: Metapenaeus ensis
Natural substrates and products: S-adenosyl-L-methionine + (2E,6E)-farnesoate -> S-adenosyl-L-homocysteine + methyl (2E,6E)-farnesoate
Function: physiological function (the enzyme is important for the regulation of eyestalk neuropeptides)
Source tissue: central nervous system (highest expression); epidermis; eyestalk (eyestalk of the juvenile male, but not the female); heart; hepatopancreas; mandibular organ; muscle; ovary; testis
Subunits: x * 32000, SDS-PAGE
Molecular weight: 32000 Da (x * 32000, SDS-PAGE)
pI: 4.6 (estimated from amino acid sequence)
Names used: FAMeT; farnesoic acid O-methyltransferase

Holford, K.C.; Edwards, K.A.; Bendena, W.G.; Tobe, S.S.; Wang, Z.; Borst, D.W. Purification and characterization of a mandibular organ protein from the American lobster, Homarus americanus: a putative farnesoic acid O-methyltransferase (2004), Insect Biochem. Mol. Biol., 34, 785-798.
Organisms: Homarus americanus
Natural substrates and products: S-adenosyl-L-methionine + (2E,6E)-farnesoate -> S-adenosyl-L-homocysteine + methyl (2E,6E)-farnesoate; S-adenosyl-L-methionine + juvenile hormone III acid -> S-adenosyl-L-homocysteine + juvenile hormone III
Source tissue: embryo; larva; mandibular organ; muscle
Subunits: x * 38000, SDS-PAGE
Molecular weight: 38000 Da (x * 38000, SDS-PAGE)
Cloning: expressed in Escherichia coli
Purification: Ni2+ affinity column chromatography and Sephacryl S-300 gel filtration
Names used: FAOMeT; farnesoic acid O-methyltransferase

Niwa, R.; Niimi, T.; Honda, N.; Yoshiyama, M.; Itoyama, K.; Kataoka, H.; Shinoda, T. Juvenile hormone acid O-methyltransferase in Drosophila melanogaster (2008), Insect Biochem. Mol. Biol., 38, 714-720.
Organisms: Drosophila melanogaster
Protein: jhamt (Q9VJK8)
Natural substrates and products: S-adenosyl-L-methionine + (2E,6E)-farnesoate -> S-adenosyl-L-homocysteine + methyl (2E,6E)-farnesoate; S-adenosyl-L-methionine + juvenile hormone III acid -> S-adenosyl-L-homocysteine + juvenile hormone III
Substrates and products: S-adenosyl-L-methionine + laurate -> S-adenosyl-L-homocysteine + ?; S-adenosyl-L-methionine + palmitate -> S-adenosyl-L-homocysteine + ?
kcat: 0.000683 s-1 for palmitate (at pH 7.5 and 25°C); 0.0017 s-1 for laurate (at pH 7.5 and 25°C); 0.128 s-1 for juvenile hormone III acid (at pH 7.5 and 25°C); 0.168 s-1 for (2E,6E)-farnesoate (at pH 7.5 and 25°C)
Function: physiological function (enzyme overexpression results in a pharate adult lethal phenotype suggesting that the temporal regulation of the enzyme is critical for Drosophila development)
Source tissue: corpora allata
Subunits: x * 32000, SDS-PAGE
Molecular weight: 32000 Da (x * 32000, SDS-PAGE)
Cloning: expressed in Escherichia coli BL21(DE3) cells
Purification: HiTrap Ni-chelating column chromatography, and gel filtration
Names used: JHAMT; juvenile hormone acid O-methyltransferase

Mayoral, J.G.; Nouzova, M.; Yoshiyama, M.; Shinoda, T.; Hernandez-Martinez, S.; Dolghih, E.; Turjanski, A.G.; Roitberg, A.E.; Priestap, H.; Perez, M.; Mackenzie, L.; Li, Y.; Noriega, F.G. Molecular and functional characterization of a juvenile hormone acid methyltransferase expressed in the corpora allata of mosquitoes (2009), Insect Biochem. Mol. Biol., 39, 31-37.
Organisms: Aedes aegypti
Natural substrates and products: S-adenosyl-L-methionine + (2E,6E)-farnesoate -> S-adenosyl-L-homocysteine + methyl (2E,6E)-farnesoate; S-adenosyl-L-methionine + juvenile hormone III acid -> S-adenosyl-L-homocysteine + juvenile hormone III (highest activity)
Substrates and products: S-adenosyl-L-methionine + juvenile hormone III acid -> S-adenosyl-L-homocysteine + juvenile hormone III; S-adenosyl-L-methionine + lauric acid -> S-adenosyl-L-homocysteine + ?; S-adenosyl-L-methionine + palmitic acid -> S-adenosyl-L-homocysteine + ?
Expression: down-regulated (enzyme transcription is suppressed during metamorphosis); up-regulated (transcript levels are high in early 4th instar larvae, undetectable in early and 1-day-old pupae, and rapidly increase 44-46 h after pupation to relatively high levels at adult eclosion (approximately 48-50 h after pupation))
Source tissue: corpora allata
Cloning: expressed in Escherichia coli BL21(DE3) cells
Purification: HiTrap chelating column chromatography
Names used: JHAMT; juvenile hormone acid methyltransferase

Defelipe, L.A.; Dolghih, E.; Roitberg, A.E.; Nouzova, M.; Mayoral, J.G.; Noriega, F.G.; Turjanski, A.G. Juvenile hormone synthesis: esterify then epoxidize or epoxidize then esterify? Insights from the structural characterization of juvenile hormone acid methyltransferase (2011), Insect Biochem. Mol. Biol., 41, 228-235.
Organisms: Anopheles gambiae, Bombyx mori, Drosophila melanogaster, Tribolium castaneum
Natural substrates and products: S-adenosyl-L-methionine + (2E,6E)-farnesoate -> S-adenosyl-L-homocysteine + methyl (2E,6E)-farnesoate [Drosophila melanogaster, Bombyx mori, Tribolium castaneum, Anopheles gambiae]; S-adenosyl-L-methionine + juvenile hormone III acid -> S-adenosyl-L-homocysteine + juvenile hormone III [Drosophila melanogaster, Bombyx mori, Tribolium castaneum, Anopheles gambiae]
Substrates and products: S-adenosyl-L-methionine + lauric acid -> S-adenosyl-L-homocysteine + ? [Drosophila melanogaster, Bombyx mori, Tribolium castaneum, Anopheles gambiae]; S-adenosyl-L-methionine + palmitic acid -> S-adenosyl-L-homocysteine + ? [Drosophila melanogaster, Bombyx mori, Tribolium castaneum, Anopheles gambiae]
Source tissue: corpora allata [Drosophila melanogaster, Bombyx mori, Tribolium castaneum, Anopheles gambiae]
Names used: JHAMT [Drosophila melanogaster, Bombyx mori, Tribolium castaneum, Anopheles gambiae]; juvenile hormone acid methyltransferase [Drosophila melanogaster, Bombyx mori, Tribolium castaneum, Anopheles gambiae]

Areiza, M.; Nouzova, M.; Rivera-Perez, C.; Noriega, F.G. 20-Hydroxyecdysone stimulation of juvenile hormone biosynthesis by the mosquito corpora allata (2015), Insect Biochem. Mol. Biol., 64, 100-105.
Organisms: Aedes aegypti
Natural substrates and products: S-adenosyl-L-methionine + (2E,6E)-farnesoate -> S-adenosyl-L-homocysteine + methyl (2E,6E)-farnesoate; S-adenosyl-L-methionine + juvenile hormone III acid -> S-adenosyl-L-homocysteine + juvenile hormone III
Expression: transcript levels of the enzyme are not up-regulated by 20-hydroxyecdysone
Source tissue: corpora allata; pupa
Names used: JHAMT; juvenile hormone acid methyltransferase

Sparagana, S. P.; Bhaskaran, G.; Dahm, K. H.; Riddle, V. Juvenile hormone production, juvenile hormone esterase, and juvenile hormone acid methyltransferase in corpora allata of Manduca sexta (1984), J. Exp. Zool., 230, 309-313.
Organisms: Manduca sexta
Natural substrates and products: S-adenosyl-L-methionine + (2E,6E)-farnesoate -> S-adenosyl-L-homocysteine + methyl (2E,6E)-farnesoate; S-adenosyl-L-methionine + juvenile hormone III acid -> S-adenosyl-L-homocysteine + juvenile hormone III
Expression: up-regulated (in the presence of S-benzyl-O-ethyl phosphoramidothiolate, homogenates of 0-day corpora allata show high levels of enzyme activity)
Source tissue: corpora allata; larva
Names used: JH acid methyltransferase; JHAMT; juvenile hormone acid methyltransferase

Van Ekert, E.; Heylen, K.; Rouge, P.; Powell, C.A.; Shatters, R.G.; Smagghe, G.; Borovsky, D. Aedes aegypti juvenile hormone acid methyl transferase, the ultimate enzyme in the biosynthetic pathway of juvenile hormone III, exhibits substrate control (2014), J. Insect Physiol., 64, 62-73.
Organisms: Aedes aegypti
Protein: Q206L4
Natural substrates and products: S-adenosyl-L-methionine + (2E,6E)-farnesoate -> S-adenosyl-L-homocysteine + methyl (2E,6E)-farnesoate; S-adenosyl-L-methionine + juvenile hormone III acid -> S-adenosyl-L-homocysteine + juvenile hormone III
Substrates and products: S-adenosyl-L-methionine + (cis/trans/cis)-juvenile hormone I acid -> ?; S-adenosyl-L-methionine + (cis/trans/trans)-juvenile hormone I acid -> ?; S-adenosyl-L-methionine + (trans/cis/cis)-juvenile hormone I acid -> ?; S-adenosyl-L-methionine + homofarnesoate -> S-adenosyl-L-homocysteine + methylhomofarnesoate; S-adenosyl-L-methionine + juvenile hormone I acid bisepoxide -> ?; S-adenosyl-L-methionine + juvenile hormone III acid bisepoxide -> ?
Metals and ions: metal ions are not required for enzyme activity
Inhibitors (-): not influenced by EDTA; Zn2+ (16fold inhibition at 10 mM)
KM: 0.000008 mM for (trans/cis/cis)-juvenile hormone I acid (at pH 7.9 and 25°C); 0.00016 mM for juvenile hormone III acid bisepoxide (at pH 7.9 and 25°C); 0.00028 mM for juvenile hormone I acid bisepoxide (at pH 7.9 and 25°C); 0.00223 mM for (2E,6E)-farnesoate (at pH 7.9 and 25°C); 0.00387 mM for (cis/trans/cis)-juvenile hormone I acid (at pH 7.9 and 25°C); 0.01027 mM for (cis/trans/trans)-juvenile hormone I acid (at pH 7.9 and 25°C); 0.01468 mM for juvenile hormone III acid (at pH 7.9 and 25°C); 0.01997 mM for homofarnesoate (at pH 7.9 and 25°C)
kcat: 0.000006 s-1 for (trans/cis/cis)-juvenile hormone I acid (at pH 7.9 and 25°C); 0.00001 s-1 for juvenile hormone III acid bisepoxide (at pH 7.9 and 25°C); 0.000011 s-1 for juvenile hormone I acid bisepoxide (at pH 7.9 and 25°C); 0.00016 s-1 for homofarnesoate (at pH 7.9 and 25°C); 0.000217 s-1 for (2E,6E)-farnesoate (at pH 7.9 and 25°C); 0.000245 s-1 for (cis/trans/cis)-juvenile hormone I acid (at pH 7.9 and 25°C); 0.000875 s-1 for (cis/trans/trans)-juvenile hormone I acid (at pH 7.9 and 25°C); 0.001148 s-1 for juvenile hormone III acid (at pH 7.9 and 25°C)
kcat/KM: 0.00803 mM-1 s-1 for homofarnesoate (at pH 7.9 and 25°C); 0.03929 mM-1 s-1 for juvenile hormone I acid bisepoxide (at pH 7.9 and 25°C); 0.06146 mM-1 s-1 for juvenile hormone III acid bisepoxide (at pH 7.9 and 25°C); 0.06335 mM-1 s-1 for (cis/trans/cis)-juvenile hormone I acid (at pH 7.9 and 25°C); 0.0782 mM-1 s-1 for juvenile hormone III acid (at pH 7.9 and 25°C); 0.08523 mM-1 s-1 for (cis/trans/trans)-juvenile hormone I acid (at pH 7.9 and 25°C); 0.09716 mM-1 s-1 for (2E,6E)-farnesoate (at pH 7.9 and 25°C); 0.7708 mM-1 s-1 for (trans/cis/cis)-juvenile hormone I acid (at pH 7.9 and 25°C)
Source tissue: corpora allata; ovary
Subunits: x * 32000, SDS-PAGE
Molecular weight: 32000 Da (x * 32000, SDS-PAGE)
Cloning: expressed in Escherichia coli One Shot BL21 (DE3) cells
Purification: Ni-NTA column chromatography, and gel filtration
Names used: JHAMT; juvenile hormone acid methyl transferase

Van Ekert, E.; Powell, C.; Shatters, R.J.; Borovsky, D. Control of larval and egg development in Aedes aegypti with RNA interference against juvenile hormone acid methyl transferase (2014), J. Insect Physiol., 70, 143-150.
Organisms: Aedes aegypti
Natural substrates and products: S-adenosyl-L-methionine + (2E,6E)-farnesoate -> S-adenosyl-L-homocysteine + methyl (2E,6E)-farnesoate; S-adenosyl-L-methionine + juvenile hormone III acid -> S-adenosyl-L-homocysteine + juvenile hormone III
Function: malfunction (inhibition of enzyme transcription leads to inhibition of egg maturation and larval development)
Source tissue: larva
Cloning: expressed in Pichia pastoris
Names used: JHAMT; juvenile hormone acid methyl transferase

Liu, S.; Zhang, C.; Yang, B.; Gu, J.; Liu, Z. Cloning and characterization of a putative farnesoic acid O-methyltransferase gene from the brown planthopper, Nilaparvata lugens (2010), J. Insect Sci., 10, 103.
Organisms: Nilaparvata lugens
Protein: FAMeT (B8X2Z4)
Natural substrates and products: S-adenosyl-L-methionine + (2E,6E)-farnesoate -> S-adenosyl-L-homocysteine + methyl (2E,6E)-farnesoate
Function: physiological function (the enzyme plays an important role in the ovary development)
Source tissue: abdomen; brain (highest expression level); corpus allatum; female accessory gland; head; midgut; ovary
Names used: FAMeT; farnesoic acid O-methyltransferase

Li, Z.; Xu, X.; Wang, J.; Wand, C. Possible roles of farnesoic acid O-methyltransferasein regulation of molting in the shrimp, Penaeus chinensis (2013), J. World Aquacult. Soc., 44, 826-834.
Organisms: Penaeus chinensis
Protein: H6WV53
Natural substrates and products: S-adenosyl-L-methionine + (2E,6E)-farnesoate -> S-adenosyl-L-homocysteine + methyl (2E,6E)-farnesoate; S-adenosyl-L-methionine + juvenile hormone III acid -> S-adenosyl-L-homocysteine + juvenile hormone III
Source tissue: digestive gland; eyestalk; gill; gonad; heart; hemocyte; hepatopancreas; muscle (highest expression)
Subunits: x * 31970, calculated from amino acid sequence
Molecular weight: 31970 Da
pI: 4.5 (calculated from amino acid sequence)
Names used: FAMeT; farnesoic acid O-methyltransferase

Li, Z.; Wang, J.; Zang, Y.; Wang, C. Sequence Variation in the Farnesoic Acid O?methyltransferase Gene and its Associations with Growth of Shrimp, Penaeus chinensis (2015), J. World Aquacult. Soc., 46, 453-460.
Organisms: Penaeus chinensis
Protein: H6WV53
Variants: G131V (the mutation is significantly associated with greater body weight and carapace width)
Names used: FAMeT; farnesoic acid methyltransferase

Yang, Y.; Ye, H.; Huang, H.; Jin, Z.; Li, S. Cloning, expression and functional analysis of farnesoic acid O-methyltransferase (FAMeT) in the mud crab, Scylla paramamosain (2012), Mar. Freshw. Behav. Physiol., 45, 209-222.
Organisms: Scylla paramamosain
Protein: F8QXH4
Natural substrates and products: S-adenosyl-L-methionine + (2E,6E)-farnesoate -> S-adenosyl-L-homocysteine + methyl (2E,6E)-farnesoate; S-adenosyl-L-methionine + juvenile hormone III acid -> S-adenosyl-L-homocysteine + juvenile hormone III
Function: physiological function (the enzyme is involved in regulation of the growth, reproduction and molting processes)
Expression: down-regulated (in females, the enzyme expression levels are significantly downregulated in eyestalk during ovarian development); up-regulated (in females, the enzyme expression levels are significantly up-regulated in thoracic ganglion during ovarian development, while in males expression levels increase in both thoracic ganglion and eyestalk during testicular development stages)
Names used: FAMeT; farnesoic acid O-methyltransferase

Silva Gunawardene, Y.I;, Bendena, W.G.; Tobe, S.S.; Chan, S.M. Comparative immunohistochemistry and cellular distribution of farnesoic acid O-methyltransferase in the shrimp and the crayfish (2003), Peptides, 24, 1591-1597.
Organisms: Metapenaeus ensis
Protein: Q9BJJ7
Natural substrates and products: S-adenosyl-L-methionine + (2E,6E)-farnesoate -> S-adenosyl-L-homocysteine + methyl (2E,6E)-farnesoate
Source tissue: epidermis; eyestalk; heart; muscle; ovary; testis; ventral nerve cord
Cloning: expressed in Escherichia coli BL21(DE3) cells
Purification: Ni-NTA agarose column chromatography
Names used: farnesoic acid O-methyltransferase

Burtenshaw, S.M.; Su, P.P.; Zhang, J.R.; Tobe, S.S.; Dayton, L.; Bendena, W.G. A putative farnesoic acid O-methyltransferase (FAMeT) orthologue in Drosophila melanogaster (CG10527): relationship to juvenile hormone biosynthesis? (2008), Peptides, 29, 242-251.
Organisms: Drosophila melanogaster
Natural substrates and products: S-adenosyl-L-methionine + (2E,6E)-farnesoate -> S-adenosyl-L-homocysteine + methyl (2E,6E)-farnesoate
Function: metabolism (the enzyme has little if any effect on sesquiterpenoid biosynthesis)
Source tissue: brain; corpus allatum
Cloning: expressed in Escherichia coli
Purification: Ni-NTA agarose column chromatography
Names used: FAMeT; farnesoic acid O-methyltransferase

Li, W.; Huang, Z.Y.; Liu, F.; Li, Z.; Yan, L.; Zhang, S.; Chen, S.; Zhong, B.; Su, S. Molecular cloning and characterization of juvenile hormone acid methyltransferase in the honey bee, Apis mellifera, and its differential expression during caste differentiation (2013), PLoS One, 8, e68544.
Organisms: Apis mellifera
Protein: JHAMT (M4NBK1)
Natural substrates and products: S-adenosyl-L-methionine + juvenile hormone III acid -> S-adenosyl-L-homocysteine + juvenile hormone III
Source tissue: larva
Subunits: x * 33000, SDS-PAGE
Molecular weight: 33000 Da (x * 33000, SDS-PAGE)
pI: 5.9 (calculated from amino acid sequence)
Cloning: expressed in Escherichia coli BL21(DE3) cells
Purification: His-Talon column chromatography
Names used: JHAMT; juvenile hormone acid methyltransferase

Shinoda, T.; Itoyama, K. Juvenile hormone acid methyltransferase: a key regulatory enzyme for insect metamorphosis (2003), Proc. Natl. Acad. Sci. USA, 100, 11986-11991.
Organisms: Bombyx mori
Protein: JHAMT (Q767F1)
Substrates and products: no activity with stearic acid, lauric acid, tridecanoic acid, linoleic acid, linoleidic acid, and linolenic acid; S-adenosyl-L-methionine + (2E,6E)-farnesoate -> S-adenosyl-L-homocysteine + methyl (2E,6E)-farnesoate (lowest activity, about 30% activity compared to juvenile hormone I acid); S-adenosyl-L-methionine + juvenile hormone I acid -> S-adenosyl-L-homocysteine + juvenile hormone I (highest activity); S-adenosyl-L-methionine + juvenile hormone II acid -> S-adenosyl-L-homocysteine + juvenile hormone II; S-adenosyl-L-methionine + juvenile hormone III acid -> S-adenosyl-L-homocysteine + juvenile hormone III (about 50% activity compared to juvenile hormone I acid)
Expression: up-regulated (the enzyme is expressed specifically in the corpora allata throughout the third and fourth instar)
Source tissue: corpora allata
Subunits: x * 32544, calculated from amino acid sequence
Molecular weight: 32544 Da
Cloning: expressed in Escherichia coli BL21(DE3) cells
Purification: HiTrap column chromatography
Names used: JHAMT; juvenile hormone acid methyltransferase

Dominguez, C.V.; Maestro, J.L. Expression of juvenile hormone acid O-methyltransferase and juvenile hormone synthesis in Blattella germanica (2018), Insect Sci., 25, 787-796 .
Organisms: Blattella germanica
Protein: A0A2C8C2A6
Function: malfunction (RNAi-triggered knock down of the enzyme (JHAMT) produces an extremely high reduction of synthesis of the juvenile hormone, concomitant with a decrease of fat body vitellogenin expression and basal follicle length); physiological function (nutrition and its signaling through the insulin receptor and TOR pathways are essential for activating enzyme (JHAMT) expression, which suggests that this enzyme can be a checkpoint for the regulation of juvenile hormone production in relation to nutritional status)
Expression: down-regulated (mRNA levels are reduced in starved females and in females in which nutritional signaling is reduced by knocking down insulin receptor and target of rapamycin)
Source tissue: corpus allatum (the enzyme is mainly expressed in corpora allata, with only expression traces in ovary. Three different isoforms, differing in the 3'-UTR sequence, are identified. Isoform A shows between 35 and 65 times higher expression than B and C in corpora allata from penultimate nymphal instar and adult females); ovary (the enzyme is mainly expressed in corpora allata, with only expression traces in ovary)
Names used: JHAMT; juvenile hormone acid-methyltransferase